Relations of Homo sapiens EPHA7 in PhosphoSitePlus, through Pathway Commons

EPHA7 controls phosphorylation of GLO1 [PMID 34838714].